trehalose intracellular degradation (Dmel)
GO-CAM causal activity model. Organism: Drosophila melanogaster.

Activities:
1. alpha,alpha-trehalase activity, enabled by Treh [PMID 27469628]
   alpha,alpha-trehalose => beta-D-glucose + alpha-D-glucose [FB:FBrf0233011, PMID 27469628]
   occurs in: cytosol [PMID 30918052]
   part of: trehalose catabolic process [PMID 27469628]

2. trehalose transmembrane transporter activity, enabled by Tret1 [PMID 20035867]
   alpha,alpha-trehalose => alpha,alpha-trehalose [FB:FBrf0210033, FB:FBrf0249104, PMID 20035867, PMID 34032568]
   occurs in: plasma membrane [PMID 20035867]
   part of: trehalose transport [PMID 20035867]

Gene products: Treh, Tret1